Pentose phosphate pathway in Salmonella typhimurium (strain LT2 / SGSC1412 / ATCC 700720)

Class: Carbohydrate degradation

Sub-pathway: D-ribose 5-phosphate from D-ribulose 5-phosphate (non-oxidative stage)
Step 1 of 1: Ribose-5-phosphate isomerase A, gene rpiA (STM3063), UniProt P66692, EC 5.3.1.6
  aldehydo-D-ribose 5-phosphate = D-ribulose 5-phosphate [RHEA:14657]
  Evidence for the pathway: by sequence model

Sub-pathway: D-glyceraldehyde 3-phosphate and beta-D-fructose 6-phosphate from D-ribose 5-phosphate and D-xylulose 5-phosphate (non-oxidative stage)
Step 2 of 3: Transaldolase A, gene talA (STM2473), UniProt Q8ZN83, EC 2.2.1.2
  D-sedoheptulose 7-phosphate + D-glyceraldehyde 3-phosphate = D-erythrose 4-phosphate + beta-D-fructose 6-phosphate [RHEA:17053]
  Location: Cytoplasm
  Evidence for the pathway: by sequence model
Step 2 of 3: Transaldolase B, gene talB (STM0007), UniProt P66955, EC 2.2.1.2
  D-sedoheptulose 7-phosphate + D-glyceraldehyde 3-phosphate = D-erythrose 4-phosphate + beta-D-fructose 6-phosphate [RHEA:17053]
  Location: Cytoplasm
  Function: Transaldolase involved in the non-oxidative phase in the pentose phosphate pathway. Catalyzes the reversible conversion of sedoheptulose-7-phosphate and D-glyceraldehyde 3-phosphate into erythrose-4-phosphate and beta-D-fructose 6-phosphate. Transaldolase is important for the balance of metabolites in the pentose-phosphate pathway.
  Evidence for the pathway: by sequence model

Sub-pathway: D-ribulose 5-phosphate from D-glucose 6-phosphate (oxidative stage)
Step 2 of 3: 6-phosphogluconolactonase, gene pgl (STM0785), UniProt Q8ZQR4, EC 3.1.1.31
  6-phospho-D-glucono-1,5-lactone + H2O = 6-phospho-D-gluconate + H(+) [RHEA:12556]
  Evidence for the pathway: by sequence model
Step 3 of 3: 6-phosphogluconate dehydrogenase, decarboxylating, gene gnd (STM2081), UniProt P14062, EC 1.1.1.44
  6-phospho-D-gluconate + NADP(+) = D-ribulose 5-phosphate + CO2 + NADPH [RHEA:10116]
  Evidence for the pathway: by similarity
